Equation: pseudopaline + NADP(+) + H2O = (2S)-2-amino-4-{[(1S)-1-carboxy-2-(1H-imidazol-4-yl)ethyl]amino}butanoate + 2-oxoglutarate + NADPH + H(+)
Left side:
- pseudopaline [pseudopaline(2−)]: CHEBI:143198; formula C15H20N4O8, charge -2; SMILES O=C([O-])CCC([NH2+][C@@H](CC[NH2+][C@@H](Cc1c[nH]cn1)C(=O)[O-])C(=O)[O-])C(=O)[O-]
- NADP(+) [NADP(3−)]: CHEBI:58349; formula C21H25N7O17P3, charge -3; SMILES NC(=O)c1ccc[n+]([C@@H]2O[C@H](COP(=O)([O-])OP(=O)([O-])OC[C@H]3O[C@@H](n4cnc5c(N)ncnc54)[C@H](OP(=O)([O-])[O-])[C@@H]3O)[C@@H](O)[C@H]2O)c1
- H2O [water]: CHEBI:15377; formula H2O, charge 0; SMILES O
Right side:
- (2S)-2-amino-4-{[(1S)-1-carboxy-2-(1H-imidazol-4-yl)ethyl]amino}butanoate [N-[(3S)-3-amino-3-carboxypropyl]-L-histidine dizwitterion]: CHEBI:143196; formula C10H16N4O4, charge 0; SMILES [NH3+][C@@H](CC[NH2+][C@@H](Cc1c[nH]cn1)C(=O)[O-])C(=O)[O-]
- 2-oxoglutarate [2-oxoglutarate(2−)]: CHEBI:16810; formula C5H4O5, charge -2; SMILES O=C([O-])CCC(=O)C(=O)[O-]
- NADPH [NADPH(4−)]: CHEBI:57783; formula C21H26N7O17P3, charge -4; SMILES NC(=O)C1=CN([C@@H]2O[C@H](COP(=O)([O-])OP(=O)([O-])OC[C@H]3O[C@@H](n4cnc5c(N)ncnc54)[C@H](OP(=O)([O-])[O-])[C@@H]3O)[C@@H](O)[C@H]2O)C=CC1
- H(+) [hydron]: CHEBI:15378; formula H, charge 1; SMILES [H+]
Reaction SMILES (left to right): O=C([O-])CCC([NH2+][C@@H](CC[NH2+][C@@H](CC1=CNC=N1)C(=O)[O-])C(=O)[O-])C(=O)[O-].NC(=O)C1=CC=C[N+]([C@@H]2O[C@H](COP(=O)([O-])OP(=O)([O-])OC[C@H]3O[C@@H](N4C=NC5=C4N=CN=C5N)[C@H](OP(=O)([O-])[O-])[C@@H]3O)[C@@H](O)[C@H]2O)=C1.[H]O[H]>>[NH3+][C@@H](CC[NH2+][C@@H](CC1=CNC=N1)C(=O)[O-])C(=O)[O-].O=C([O-])CCC(=O)C(=O)[O-].NC(=O)C1=CN([C@@H]2O[C@H](COP(=O)([O-])OP(=O)([O-])OC[C@H]3O[C@@H](N4C=NC5=C4N=CN=C5N)[C@H](OP(=O)([O-])[O-])[C@@H]3O)[C@@H](O)[C@H]2O)C=CC1.[H+]
Status: approved, chemically balanced.

Enzymes curated in Swiss-Prot (1 proteins, 1 organisms):
- Pseudomonas aeruginosa (strain ATCC 15692 / DSM 22644 / CIP 104116 / JCM 14847 / LMG 12228 / 1C / PRS 101 / PAO1): cntM (Q9HUX5; physiological direction right-to-left; experimental; PMID:29091735, PMID:29618515)

Literature: PMID:29618515, PMID:29091735

Enzyme classification: EC 1.5.1.58, Oxidoreductases; Acting on the CH-NH group of donors; With NAD(+) or NADP(+) as acceptor
Cross-references: MetaCyc RXN-19825
Rhea entry RHEA:59784.
